7,12-Dimethylbenz[a]anthracene (cpd20744) in ModelSEED biochemistry

formula C20H16, charge 0, mass 256.0; SMILES Cc1c2ccccc2c(C)c2c1ccc1ccccc12; InChIKey ARSRBNBHOADGJU-UHFFFAOYSA-N

Synonyms: DMBA

KEGG C19488

Consumed in:
- NADPH + O2 + H+ + 7,12-Dimethylbenz[a]anthracene => H2O + NADP + 1a,11b-Dihydro-4,9-dimethylbenz[a]anthra[3,4-b]oxirene (rxn16253, EC 1.14.14.1)
- NADPH + O2 + H+ + 7,12-Dimethylbenz[a]anthracene => H2O + NADP + 7-Hydroxymethyl-12-methylbenz[a]anthracene (rxn16278, EC 1.14.14.1)
- NADPH + O2 + H+ + 7,12-Dimethylbenz[a]anthracene => H2O + NADP + 7,12-Dimethylbenz[a]anthracene 5,6-oxide (rxn16279, EC 1.14.14.1)